Type: synthetic organic

Targets:
1. cyclin dependent kinase 2 [CDK2] (inhibitor, inhibition; pIC50 7.7; human)
2. cyclin dependent kinase 2 [CDK2] (inhibitor, inhibition; pIC50 7.1; human)
3. cyclin dependent kinase 9 [CDK9] (inhibitor, inhibition; pIC50 7.0; human)

Ligand: fadraciclib